Automatic matches of the figure's words to Homo sapiens gene names (unchecked): TUB, CAT, NOX1, LPO
Automatic matches of the figure's words to Mus musculus gene names (unchecked): gs, Gs, Tub, Cat, H20, ap, Nox1, ci, oh, Lpo

Caption: The interaction between membrane-associated catalase and aquaporins of tumor cells. (A). Catalase prevents HOCl signaling and influx of H2O2 through aquaporins. NOX1-derived superoxide anions (#1) are dismutated by membrane-associated SOD (#2) or spontaneously. The resultant H2O2 is decomposed by membrane-associated catalase (#3). A minor concentration of H2O2 may escape the action of immobilized catalase and enter the tumor cells through aquaporins (AP) (#4). This is required for proliferation stimulation. Membrane-associated dual oxidase (DUOX) releases its peroxidase domain (POD) through the action of matrix metalloproteases (#5). As long as catalase is acting, the potential generation of HOCl through H2O2/POD interaction (#6), as well as hydroxyl radical generation through the reaction between HOCl and superoxide anions (#7) do not take place. The xC transporter transports cystine into the cells for the exchange of glutamate (#9). Cystine is reduced to L-cysteine (#9). Gamma-glutamylcyseine synthase combines L-cysteine and L-glutamate (#10) to γ glutamylcysteine (γ-GluCys). Glutathione synthase then completes the formation of glutathione (GSH) (#11). Glutathione and Glutathione peroxidase (GPx) effectively decompose H2O2, peroxynitrite and repair lipid peroxides in the membranes. (B). Consequences of catalase inhibition. Inhibition of catalase (#1) allows the influx of H2O2 through aquaporins (#2). GPX/GSH decompose H2O2 (#3), gradually leading to consumption of GSH and inhibition of GPX. The action of the xC transporter and glutathione synthesis (#4–8) counteraction consumption of GSH. The second consequence of catalase inhibition is the reactivation of HOCl signaling (#9–11), which is finalized by hydroxyl radical-mediated lipid peroxidation (LPO). As long as GPx/GSH are functional, they counteract lipid peroxidation (#12) and in this way prevent apoptosis induction. (C). Final steps. As soon as influx of H2O2 through aquaporins has depleted glutathione and inactivated GPx (#2–3), HOCl signaling and lipid peroxidation (#4–6) are no longer counteracted by GPx/GSH and the mitochondrial pathway of apoptosis is induced (#7).
Paper: Inhibition of Membrane-Associated Catalase, Extracellular ROS/RNS Signaling and Aquaporin/H2O2-Mediated Intracellular Glutathione Depletion Cooperate during Apoptosis Induction in the Human Gastric Carcinoma Cell Line MKN-45. Georg Bauer. Antioxidants (Basel). 2021 Oct;10(10):1585. PMC8533628, F13
Pathway figure: Inhibition of Membrane-Associated Catalase, Extracellular ROS/RNS Signaling and Aquaporin/H2O2-Mediated Intracellular Glutathione Depletion Cooperate during Apoptosis Induction in the Human Gastric Carcinoma Cell Line MKN-45
